Organisms with evidence: not recorded in this copy
Source: MetaCyc

Reactions in order:
1. S-adenosyl-L-methionine + apigenin => H+ + S-adenosyl-L-homocysteine + acacetin (EC 2.1.1.75)
   enzyme: apigenin 4'-O-methyltransferase, gene not recorded; inhibited by S-adenosyl-L-homocysteine
   enzyme: apigenin 4'-O-methyltransferase, gene not recorded (protein flavonoid 4'-O-methyltransferase); inhibited by mercuriphenyl acetate, iodoacetamide

This is the pathway acacetin biosynthesis

Identifier: PWY-5119
Pathway class: Flavone Biosynthesis
Linked pathways: apigenin -> luteolin biosynthesis
Expected taxonomic range: Magnoliopsida
Expected taxonomic range: Magnoliopsida
